# NELF
Type: complex
Organism: Homo sapiens
Identifier: SIGNOR-C521
Members: NELFE, NELFCD, NELFB, NELFA

Curated causal relations that act on it:
1. NELFA (Negative elongation factor A) is a component of NELF (complex).
  Evidence (PMID 18628398; Homo sapiens): The Negative Elongation Factor (NELF) is a transcription regulatory complex that induces stalling of RNA polymerase II (Pol II) during early transcription elongation and represses expression of several genes studied to date, including Drosophila Hsp70, mammalian proto-oncogene junB, and HIV RNA. It is composed of four subunits, NELF-A, NELF-B, NELF-C/D, and NELF-E.
2. NELFB (Negative elongation factor B) is a component of NELF (complex).
  Evidence (PMID 18628398; Homo sapiens): The Negative Elongation Factor (NELF) is a transcription regulatory complex that induces stalling of RNA polymerase II (Pol II) during early transcription elongation and represses expression of several genes studied to date, including Drosophila Hsp70, mammalian proto-oncogene junB, and HIV RNA. It is composed of four subunits, NELF-A, NELF-B, NELF-C/D, and NELF-E.
3. NELFCD (Negative elongation factor C/D) is a component of NELF (complex).
  Evidence (PMID 18628398; Homo sapiens): The Negative Elongation Factor (NELF) is a transcription regulatory complex that induces stalling of RNA polymerase II (Pol II) during early transcription elongation and represses expression of several genes studied to date, including Drosophila Hsp70, mammalian proto-oncogene junB, and HIV RNA. It is composed of four subunits, NELF-A, NELF-B, NELF-C/D, and NELF-E.
4. NELFE (Negative elongation factor E) is a component of NELF (complex).
  Evidence (PMID 18628398; Homo sapiens): The Negative Elongation Factor (NELF) is a transcription regulatory complex that induces stalling of RNA polymerase II (Pol II) during early transcription elongation and represses expression of several genes studied to date, including Drosophila Hsp70, mammalian proto-oncogene junB, and HIV RNA. It is composed of four subunits, NELF-A, NELF-B, NELF-C/D, and NELF-E.